Pathway figure: Metabolic model for interaction of nodulin 26 and glutamine synthetase and its effect on nitrogen assimilation in nitrogen-fixing nodules
Paper: Interaction of Cytosolic Glutamine Synthetase of Soybean Root Nodules with the C-terminal Domain of the Symbiosome Membrane Nodulin 26 Aquaglyceroporin. Pintu Masalkar, et al. J Biol Chem. 2010 Jul 30;285(31):23880-23888. PMC2911271, F6

Caption: Metabolic model for interaction of nodulin 26 and glutamine synthetase and its effect on nitrogen assimilation in nitrogen-fixing nodules. A, a model for efflux and assimilation of fixed nitrogen in symbiosomes is shown. Ammonia produced by the action of nitrogenase in the bacteroid moves into the symbiosome space by simple diffusion (). Efflux of fixed nitrogen from the symbiosome space can occur as either NH4+ or NH3. NH4+ is directionally transported to the cytosolic side of the SM by a nonselective cation channel (NSCC), which is voltage-activated and is inwardly rectified (). A diffusive pathway for NH3 efflux also exists with nod26 representing a facilitated pathway for this gas (). Binding of GS to the C-terminal domain increases the concentration of this assimilatory enzyme at the symbiosome surface and also serves as a potential site for rapid assimilation of ammonia traversing nodulin 26. B, a potential mechanism for ammonia futile cycling through the SM. The SM is energized by an H+-ATPase, which generates a proton gradient by pumping H+ into the symbiosome space (). When the SM is hyperpolarized, the nonselective cation channel is activated, which directionally transports NH4+ into the cytosolic compartment (). Because the cytosol is more alkaline than the symbiosome space, NH4+ can release a H+ with NH3 potentially reentering the symbiosome space through nodulin 26. Maintenance of cytosolic NH4+ levels at low concentrations by rapid assimilation via GS would be one approach to prevent this potential metabolite cycling.
